# CysL regulon

Organism: Bacillus pumilus SAFR-032
Source: RegPrecise 3
Regulator type: Transcription factor
Regulation mode: repressor (activator)
Size: 3 genes in 2 operons
Method: comparative genomics reconstruction; positions are relative to the first gene's start codon

Regulated operons:
- cysJ-cysI. Sites: ATTAGAAATCTTAAT at -137 (score 5); ATTATATATTTTACT at -109 (score 3.9). Genes: cysJ (BPUM_1777): Sulfite reductase [NADPH] flavoprotein alpha-component (EC 1.8.1.2); cysI (BPUM_1778): Sulfite reductase [NADPH] hemoprotein beta-component (EC 1.8.1.2).
- cysL. Site: ATTAAGATTTCTGAT at -28 (score 4.4). Genes: cysL (BPUM_3611): Transcriptional regulator for sulfite reductase, LysR family.

Biological process: Sulfite reduction
Effector: Sulfate; Sulfite; Thiosulfate
Regulator family: LysR
Regulator locus tag: BPUM_3611
Regulog: CysL - Bacillales
